Organism: Homo sapiens

Ligands in cell-cell communication lists:
1. DRD2 (Dopamine receptor D2): listed by Cellinker (via LIANA)

Receptor: CALM3
Protein name: Calmodulin-3